cuprous sulfide
Homo sapiens, Comparative Toxicogenomics Database, MeSH C099343

Cuprous sulfide results in decreased expression of protein:
- ATOX1, CCS (PMID 24343031)

Cuprous sulfide results in increased expression of protein:
- COX17 (PMID 24343031)
